Left side:
- a fatty acyl-[ACP]: GENERIC:14125; reactive part O-(S-fatty acylpantetheine-4'-phosphoryl)-L-serine residue (CHEBI:138651)
- H2O [water]: CHEBI:15377; formula H2O, charge 0; SMILES O
Right side:
- a fatty acid [fatty acid anion]: CHEBI:28868; formula CO2R, charge -1; SMILES *C(=O)[O-]
- holo-[ACP]: GENERIC:9685; reactive part O-(pantetheine-4'-phosphoryl)-L-serine residue (CHEBI:64479)
- H(+) [hydron]: CHEBI:15378; formula H, charge 1; SMILES [H+]
Reaction SMILES (left to right): *N[C@@H](COP(=O)([O-])OCC(C)(C)[C@@H](O)C(=O)NCCC(=O)NCCSC(*)=O)C(*)=O.[H]O[H]>>*N[C@@H](COP(=O)([O-])OCC(C)(C)[C@@H](O)C(=O)NCCC(=O)NCCS)C(*)=O.*C(=O)[O-].[H+]
Status: approved, chemically balanced.

These participants make up RHEA:44596: a fatty acyl-[ACP] + H2O = a fatty acid + holo-[ACP] + H(+)
Gene Ontology function: GO:0016297 fatty acyl-[ACP] hydrolase activity
Cross-references: MetaCyc RXN-7902
Specific form of: a thioester + H2O = a thiol + a carboxylate + H(+) (RHEA:82919)
General form of 7 reaction(s):
- (9Z)-octadecenoyl-[ACP] + H2O = (9Z)-octadecenoate + holo-[ACP] + H(+) (RHEA:15057)
- decanoyl-[ACP] + H2O = decanoate + holo-[ACP] + H(+) (RHEA:30115)
- dodecanoyl-[ACP] + H2O = dodecanoate + holo-[ACP] + H(+) (RHEA:30119)
- tetradecanoyl-[ACP] + H2O = tetradecanoate + holo-[ACP] + H(+) (RHEA:30123)
- octanoyl-[ACP] + H2O = octanoate + holo-[ACP] + H(+) (RHEA:30131)
- hexadecanoyl-[ACP] + H2O = hexadecanoate + holo-[ACP] + H(+) (RHEA:41932)
- octadecanoyl-[ACP] + H2O = octadecanoate + holo-[ACP] + H(+) (RHEA:63204)
